Relations of Homo sapiens VASP in PhosphoSitePlus, through Pathway Commons

VASP has its phosphorylation controlled by ALK [PMID 15592455, 16497976, 16946300, 17360941, 18083107, 18180459 and 25 more]; PGK1 [PMID 8182057, 9685341, 10922374, 11090544, 11748216, 11809855 and 52 more]; PRKAA1 [PMID 8182057, 14679200, 17082196, 18637808, 20463151, 20736484 and 4 more]; PRKACA [PMID 7925440, 8182057, 9685341, 10922374, 11090544, 11748216 and 74 more]; PRKCA [PMID 7925440, 8182057, 9685341, 10922374, 11748216, 11919161 and 42 more]; PRKD1 [PMID 7925440, 8182057, 9685341, 10922374, 11748216, 11919161 and 49 more]; PRKD2 [PMID 7925440, 8182057, 9685341, 10922374, 11090544, 11748216 and 77 more]; PRKG1 [PMID 7925440, 8182057, 9685341, 10922374, 11090544, 11748216 and 74 more]; RPS6KA1 [PMID 8182057, 14679200, 17082196, 18637808, 20463151, 20736484 and 4 more].